2'-Hydroxy caffeic acid (cpd18067) in ModelSEED biochemistry

formula C8H7O3R, charge 0; SMILES */C=C/c1cc(O)c(O)cc1O

Synonyms: 2-hydroxy caffeic acid; 2-hydroxycaffeate

KEGG C18086

Formed in:
- CAFFEATE <=> 2'-Hydroxy caffeic acid + Demethylated-methyl-acceptors (rxn28468)
Consumed in:
- 2'-Hydroxy caffeic acid <=> Esculetin (rxn28469)